Curated chemical-gene interactions, Comparative Toxicogenomics Database
Organism: Mus musculus

The compound results in increased phosphorylation of protein:
- Prkaa1, Prkaa2, Ulk1 (PMID 39154867)

The compound results in decreased phosphorylation of protein:
- Akt1, Mapt (PMID 39154867)

The compound results in increased expression of protein:
- ATG1, Becn1 (PMID 39154867)

The compound results in decreased expression of protein:
- Sqstm1 (PMID 39154867)

Interactions in context:
- 3-methyladenine inhibits the reaction [the compound results in decreased phosphorylation of AKT1 protein] (PMID 39154867)
- [Lipopolysaccharides results in increased susceptibility to the compound] which results in increased activity of and results in increased cleavage of CASP1 protein (PMID 38969277)
- [Lipopolysaccharides results in increased susceptibility to the compound] which results in increased expression of IL1B protein (PMID 38969277)
- 3-methyladenine inhibits the reaction [the compound results in increased lipidation of and results in increased localization of MAP1LC3A protein] (PMID 39154867)
- the compound results in increased lipidation of and results in increased localization of MAP1LC3A protein (PMID 39154867)
- 3-methyladenine inhibits the reaction [the compound results in increased lipidation of and results in increased localization of MAP1LC3B protein] (PMID 39154867)
- the compound results in increased lipidation of and results in increased localization of MAP1LC3B protein (PMID 39154867)
- 3-methyladenine inhibits the reaction [the compound results in decreased phosphorylation of MTOR protein] (PMID 39154867)
- PRKAA1 protein promotes the reaction [the compound results in decreased phosphorylation of MTOR protein] (PMID 39154867)
- PRKAA2 protein promotes the reaction [the compound results in decreased phosphorylation of MTOR protein] (PMID 39154867)
- PRKAA1 protein promotes the reaction [the compound results in decreased expression of SQSTM1 protein] (PMID 39154867)
- PRKAA1 protein promotes the reaction [the compound results in increased phosphorylation of ULK1 protein] (PMID 39154867)
- PRKAA2 protein promotes the reaction [the compound results in decreased expression of SQSTM1 protein] (PMID 39154867)
- PRKAA2 protein promotes the reaction [the compound results in increased phosphorylation of ULK1 protein] (PMID 39154867)
- 3-methyladenine inhibits the reaction [the compound results in decreased expression of SQSTM1 protein] (PMID 39154867)
- 3-methyladenine inhibits the reaction [the compound results in increased phosphorylation of ULK1 protein] (PMID 39154867)

Effects on cell and tissue processes:
- the compound results in increased negative regulation of ATP biosynthetic process, in Liver, Hepatocytes, Cell Line (PMID 39154867)
- the compound results in increased negative regulation of mitochondrial membrane potential, in Liver, Hepatocytes, Cell Line (PMID 38242895)
- the compound results in increased positive regulation of autophagosome assembly, in Liver, Hepatocytes, Cell Line (PMID 39154867)
- the compound results in increased positive regulation of autophagy, in Liver, Hepatocytes, Cell Line (PMID 39154867)
- PRKAA1 protein promotes the reaction [the compound results in increased positive regulation of autophagy], in Liver, Hepatocytes, Cell Line (PMID 39154867)
- PRKAA2 protein promotes the reaction [the compound results in increased positive regulation of autophagy], in Liver, Hepatocytes, Cell Line (PMID 39154867)

Compound: isobavachin (MeSH C468753)
